Organism: Plasmodium falciparum

Sub-pathway: D-glyceraldehyde 3-phosphate and glycerone phosphate from D-glucose
Step 1 of 4: Hexokinase, gene HK, UniProt Q02155, EC 2.7.1.1
  a D-hexose + ATP => a D-hexose 6-phosphate + ADP + H(+) [RHEA:22740]
  D-mannose + ATP => D-mannose 6-phosphate + ADP + H(+) [RHEA:11028]
  D-fructose + ATP => D-fructose 6-phosphate + ADP + H(+) [RHEA:16125]
  D-glucose + ATP => D-glucose 6-phosphate + ADP + H(+) [RHEA:17825]
  Function: Catalyzes the phosphorylation of various hexoses to hexose 6-phosphate.
  Evidence for the pathway: by similarity
Step 2 of 4: Glucose-6-phosphate isomerase, gene GGI.R1, UniProt P18240, EC 5.3.1.9
  alpha-D-glucose 6-phosphate = beta-D-fructose 6-phosphate [RHEA:11816]
  Location: Cytoplasm
Step 4 of 4: Fructose-bisphosphate aldolase, gene FBPA, UniProt P14223, EC 4.1.2.13
  beta-D-fructose 1,6-bisphosphate = D-glyceraldehyde 3-phosphate + dihydroxyacetone phosphate [RHEA:14729] PMID:2190085
  Regulation: The cytoplasmic tail of TRAP and probably other adhesins acts as a competitive inhibitor as the binding sites of the glycolytic substrate fructose 1,6-bisphosphate and TRAP partially overlap.
  Location: Cytoplasm. Membrane; Peripheral membrane protein; Cytoplasmic side. Host cell membrane; Peripheral membrane protein; Cytoplasmic side
  Evidence for the pathway: curator inference (PMID:2190085)

Sub-pathway: D-glyceraldehyde 3-phosphate from glycerone phosphate
Step 1 of 1: Triosephosphate isomerase, gene TPI, UniProt Q07412, EC 5.3.1.1
  D-glyceraldehyde 3-phosphate => dihydroxyacetone phosphate [RHEA:18585] PMID:19622869, PMID:26762569, PMID:7903426
  Evidence for the pathway: curator inference (PMID:7903426)

Sub-pathway: pyruvate from D-glyceraldehyde 3-phosphate
Step 4 of 5: Enolase, gene ENO, UniProt Q27727, EC 4.2.1.11
  (2R)-2-phosphoglycerate <=> phosphoenolpyruvate + H2O [RHEA:10164]
  Cofactors: Mg(2+)
  Location: Cytoplasm. Nucleus. Cytoplasm, cytoskeleton. Cell surface. Cell membrane; Peripheral membrane protein; Cytoplasmic side. Vacuole
  Function: Glycolytic enzyme that catalyzes the conversion of 2-phosphoglycerate to phosphoenolpyruvate (By similarity). In addition to glycolysis, involved in various processes such as parasite development and invasion (By similarity). Plays an essential role during ookinete invasion of the mosquito vector midgut by mediating the interaction of the ookinete with the midgut epithelium and, further, by binding to mammalian host plasminogen in the blood meal, whose conversion to active plasmin promotes the invasion process (By similarity).
  Evidence for the pathway: by similarity

Pathway: glycolysis (carbohydrate degradation) in Plasmodium falciparum.
